CDK18 (Homo sapiens): relations recorded in HumanCyc
The pairs below are inferred automatically from reactions and complexes. Any citations are for those, not for the pair itself.

CDK18 catalyses a step that follows the step catalysed by OGA [PMID 11788610].